MNXR197281: ceramidase

Reaction: sphing-4-enine (MNXM1364420) + hexanoate (MNXM1653) + H(+) (MNXM1) = N-Hexanoyl-D-erythro-sphingosine (MNXM1370615) + H2O (WATER)
Mass and charge balanced.
Compounds:
- sphing-4-enine (MNXM1364420; chebi:26743), C18H37NO2, charge 0, SMILES CCCCCCCCCCCCCC=C[C@@H](O)[C@@H](N)CO
- hexanoate (MNXM1653; chebi:17120), C6H11O2, charge -1, SMILES CCCCCC(=O)[O-]
- H(+) (MNXM1; mnx:PROTON), H, charge 1, SMILES [H+]
- N-Hexanoyl-D-erythro-sphingosine (MNXM1370615; sabiorkM:25149), C24H47NO3, charge 0, SMILES CCCCCCCCCCCCCC=CC(O)C(CO)N=C(O)CCCCC
- H2O (WATER; mnx:WATER), H2O, charge 0, SMILES [H]O[H]
EC numbers: 3.5.1.23 (ceramidase)

The same reaction in each source database:
- SABIO-RK 10299: H2O + N-Hexanoyl-D-erythro-sphingosine = Hexanoate + Sphingosine
